EC 3.4.21.75: furin

Reaction catalysed:
- Release of mature proteins from their proproteins by cleavage of -Arg-Xaa-Yaa-Arg-|-Zaa- bonds, where Xaa can be any amino acid and Yaa is Arg or Lys. Releases albumin, complement component C3 and von Willebrand factor from their respective precursors
Other names: dibasic processing enzyme; paired basic amino acid residue cleaving enzyme; prohormone convertase
Comments:
- Activated by calcium.
- Belongs to peptidase family S8.
Class: Hydrolases (EC 3.-.-.-) > Acting on peptide bonds (peptidases) (EC 3.4.-.-) > Serine endopeptidases (EC 3.4.21.-)
Cofactors recorded on its proteins: Ca(2+) (9)

Swiss-Prot proteins (9 in 7 organisms):
- Bos taurus (Bovine): FURIN (Q28193)
- Drosophila melanogaster (Fruit fly): Fur1 (P26016), Fur1 (P30430), Fur2 (P30432)
- Homo sapiens (Human): FURIN (P09958)
- Mus musculus (Mouse): Furin (P23188)
- Onchocerca volvulus: Bli (A0A044RE18)
- Rattus norvegicus (Rat): Furin (P23377)
- Xenopus laevis (African clawed frog): furin (P29119)
